MNXR192412: reaction in the MetaNetX namespace

Reaction: Dihydroneopterin monophosphate = 7,8-dihydronepterin 2' :3'-cyclicphosphate + H2O
Not balanced or not checked.
Compounds:
- Dihydroneopterin monophosphate (MNXM1107940; biggM:dhpmp), C9H13N5O7P, charge -1, SMILES NC1=NC2=C(N=C(C(O)C(O)COP(=O)([O-])O)CN2)C(=O)N1
- 7,8-dihydronepterin 2' :3'-cyclicphosphate (MNXM114350; biggM:dhp23cp)
- H2O (WATER; mnx:WATER), H2O, charge 0, SMILES [H]O[H]

The same reaction in each source database:
- BiGG DHPCPH: Dihydroneopterin monophosphate + H+ = H2O H2O + 7,8-dihydronepterin 2' :3'-cyclicphosphate
